diallyl tetrasulfide
Rattus norvegicus, Comparative Toxicogenomics Database, MeSH C431585

Interactions in context:
- diallyl tetrasulfide inhibits the reaction [Cadmium results in decreased activity of CAT protein] (PMID 17698948)
- diallyl tetrasulfide inhibits the reaction [Cadmium results in decreased expression of CAT] (PMID 17125799)
- diallyl tetrasulfide inhibits the reaction [cypermethrin results in decreased expression of DNMT3A protein] (PMID 34794910)
- diallyl tetrasulfide inhibits the reaction [cypermethrin results in decreased expression of DNMT3B protein] (PMID 34794910)
- diallyl tetrasulfide inhibits the reaction [Cadmium results in decreased activity of G6PD protein] (PMID 17698948)
- diallyl tetrasulfide inhibits the reaction [Cadmium results in decreased expression of G6PD] (PMID 17125799)
- diallyl tetrasulfide inhibits the reaction [Cadmium results in decreased activity of GSR protein] (PMID 17698948)
- diallyl tetrasulfide inhibits the reaction [Cadmium results in decreased expression of GSR] (PMID 17125799)
- diallyl tetrasulfide inhibits the reaction [cypermethrin results in decreased phosphorylation of JUN protein] (PMID 34794910)
- diallyl tetrasulfide inhibits the reaction [cypermethrin results in decreased phosphorylation of MAPK8 protein] (PMID 34794910)
- diallyl tetrasulfide inhibits the reaction [cypermethrin results in decreased phosphorylation of SP1 protein] (PMID 34794910)
